Ortholog: carbonic anhydrase 2
KEGG ortholog K18245
Symbol: CA2
EC: 4.2.1.1

Reactions catalysed
- HCO3- + H+ <=> CO2 + H2O (R10092)

Pathways
- Nitrogen metabolism (map00910)
- Metabolic pathways (map01100)
- Proximal tubule bicarbonate reclamation (map04964)
- Collecting duct acid secretion (map04966)
- Gastric acid secretion (map04971)
- Pancreatic secretion (map04972)
- Bile secretion (map04976)

Diseases
- Osteopetrosis with renal tubular acidosis (H00241)
- Osteopetrosis (H00436)
- Renal tubular acidosis (H02310)

Functional classification
- KEGG Orthology (KO) > Brite Hierarchies > Protein families: signaling and cellular processes > Exosome
- Enzymes > 4. Lyases > 4.2  Carbon-oxygen lyases > 4.2.1  Hydro-lyases > 4.2.1.1  carbonic anhydrase
- Exosome > Exosomal proteins > Exosomal proteins of other body fluids (saliva and urine)

Genes in model organisms
- Homo sapiens (human): CA2
- Mus musculus (house mouse): Ca2
- Rattus norvegicus (rat): Ca2
- Danio rerio (zebrafish): cahz, ca2

Cross-references
- GO: 0004089

References
- Alvarez BV et al. Metabolon disruption: a mechanism that regulates bicarbonate transport. EMBO J 24:2499-511 (2005) doi:10.1038/sj.emboj.7600736
